Organism: Bacillus subtilis subsp. subtilis str. 168
Source: Abasy Atlas
Method: natural decomposition of the regulatory network into locally independent modules

Genes:
- ansA: L-asparaginase 1
- ansB
- ansR: XRE family transcriptional regulator
- mleN: malate-2H(+)/Na(+)-lactate antiporter
- yqkJ

Regulatory module: Module M49: malate metabolic process
Enriched processes: malate metabolic process (GO:0006108, q = 4.6e-02)
